RAS regulation by posttranslational modifications
The Ins and Outs of RAS Effector Complexes. Christina Kiel, et al. Biomolecules. 2021 Feb;11(2):236. PMC7915224, F5

RAS regulation by posttranslational modifications. (A) RAS regulation by mono-ubiquitination. KRAS mono-ubiquitination at lysine 147 renders KRAS refractory to GAPs, while HRAS mono-ubiquitination at lysine 117 stimulates GEF independent GTP binding. Both mechanisms lead to the activation of downstream pathways such as ERK. (B) The constitutive lysosomal degradation of KRAS mediated by β-TrCP1 is impeded by Smurf2 mono-ubiquitinating UBCH5, which in turn poly ubiquinates β-TrCP1 and marks it for proteasomal degradation. (C) RAS regulation by mono-/di-ubiquitination. Rabex-5 can mono/di-ubiquitination NRAS and HRAS inducing endosomal localization and inability to activate ERK. (D) HRAS and KRAS degradation can be triggered by GSK3β phosphorylation of threonines 144 and 148, which induces poly ubiquitination by β-TrCP1. When WNT signaling is activated, stabilized β-catenin can bind to KRAS and physically shield the threonines 144/148 from phosphorylation resulting in KRAS protein accumulation. (E) Negative RAS regulation by tyrosine phosphorylation. The SRC kinase can phosphorylate all three RAS isoforms at tyrosines 32 and 64 leading to inhibition of effector binding and enhancement of GAP binding. These phosphorylations can be reversed by the SHP-2 phosphatase, which can restore signaling. (F) The RIN1 effector stimulates ABL mediated phosphorylation of Y137 which promotes RAF kinase binding and activation of the ERK pathway. However, RIN1 also stimulates Rabex-5-dependent ubiquitination of RAS, which leads to its endosomal sequestration. This ubiquitination is facilitated by the phosphorylation of tyrosine 4 by an unknown kinase. (G) PKC phosphorylation of KRAS at S181 has two effects. It reduces the interaction with GAPs prolonging KRAS signaling and induces the translocation of KRAS to the mitochondria, where it can bind to Bcl-XL and induce apoptosis.

Candidate Homo sapiens genes, from OCR of the figure and alias matching: KRAS, HRAS, SMURF2, BTRCP1, CTNNB1, RIN1, GSK3B, LZTR1, SRC
